Nicotinate and nicotinamide metabolism
Source: KEGG, through Pathway Commons. Organism: Homo sapiens.
Linked maps: C5-Branched dibasic acid metabolism; Pyruvate metabolism; Tropane, piperidine and pyridine alkaloid biosynthesis; Tryptophan metabolism
Genes (15): AOX1, CD38, ENPP1, NADK, NADSYN1, NAMPT, NAPRT, NMNAT3, NMRK1, NNMT, NNT, NT5C, NUDT12, PNP, QPRT
Small molecules (31): 1-methylnicotinamide; 5-O-phosphono-alpha-D-ribofuranosyl diphosphate; ADP; ADP-D-ribose; ADP-D-ribose 2'-phosphate; ATP; D-ribosylnicotinic acid; H2O; L-glutamic acid; L-glutamine; N-methyl-4-pyridone-3-carboxamide; N-methyl-6-pyridone-3-carboxamide; N-ribosylnicotinamide; NAD; NADH; NADP; NADPH; NMN zwitterion; S-Adenosyl-L-methionine; S-adenosyl-L-homocysteine; adenosine 5'-monophosphate; alpha-D-ribose 1-phosphate; carbon dioxide; deamido-NAD(+); diphosphoric acid; hydrogen peroxide; nicotinamide; nicotinic acid; nicotinic acid D-ribonucleotide; phosphoric acid; quinolinic acid
The pairs below are inferred automatically from reactions and complexes. Any citations are for those, not for the pair itself.

Network:
- AOX1 catalyses a step that precedes the step catalysed by NNMT.
- CD38 catalyses a step that precedes the step catalysed by ENPP1, NADK, NMNAT3, NNT, NUDT12, PNP; NAMPT [PMID 8253715, 16690024, 16783377]; NNMT [PMID 8253715, 16690024].
- ENPP1 catalyses a step that precedes the step catalysed by NADSYN1, NAMPT, NAPRT, NMNAT3, QPRT; NT5C [PMID 692402, 6778226].
- NADK catalyses a step that precedes the step catalysed by CD38, ENPP1, NMNAT3, NUDT12; NNT [PMID 10673423, 11594753].
- NADSYN1 catalyses a step that precedes the step catalysed by ENPP1, NMNAT3, NT5C, NUDT12.
- NAMPT catalyses a step that precedes the step catalysed by CD38, NAPRT, NNMT, NT5C, PNP, QPRT; NMNAT3 [PMID 16783377, 17402747].
- NAPRT catalyses a step that precedes the step catalysed by NAMPT, NT5C, PNP, QPRT; NMNAT3 [PMID 17402747].
- NMNAT3 catalyses a step that precedes the step catalysed by CD38 [PMID 8253715, 17402747]; ENPP1, NAMPT, NAPRT, NT5C, NUDT12, QPRT; NADK [PMID 11594753, 17402747]; NADSYN1 [PMID 12547821, 12574164, 14516279, 17402747]; NNT [PMID 1067423, 17402747].
- NMRK1 catalyses a step that precedes the step catalysed by NAPRT, QPRT; NMNAT3 [PMID 15137942, 17402747].
- NNMT catalyses a step that precedes the step catalysed by AOX1, CD38, NAMPT, PNP.
- NNT catalyses a step that precedes the step catalysed by CD38 [PMID 8253715, 10673423]; ENPP1 [PMID 1067423]; NADK [PMID 10673423, 11594753]; NMNAT3, NUDT12.
- NT5C catalyses a step that precedes the step catalysed by NADSYN1, NAPRT, NMNAT3, QPRT; PNP [PMID 6087295, 9305963, 10899995, 11278417, 12849978, 14706628].
- NUDT12 catalyses a step that precedes the step catalysed by NADSYN1, NAMPT, NAPRT, NMNAT3, NT5C, QPRT.
- PNP catalyses a step that precedes the step catalysed by CD38, NAMPT, NAPRT, NT5C; NMRK1 [PMID 9030766, 14704851, 15137942]; NNMT [PMID 8182091, 9030766, 14704851].
- QPRT catalyses a step that precedes the step catalysed by NAMPT, NAPRT, NT5C; NMNAT3 [PMID 17402747, 17868694].
- H2O is consumed under control of CD38, ENPP1, NUDT12.
- Each of S-Adenosyl-L-methionine, S-adenosyl-L-homocysteine is consumed under control of NNMT.
- NAD is consumed under control of CD38, ENPP1, NMNAT3, NNT, NUDT12; NADK [PMID 22954684].
- NADP is consumed under control of CD38, NADK, NNT.
- Each of ATP, NADPH, ADP, NADH is consumed under control of NADK, NNT.
- nicotinic acid D-ribonucleotide is consumed under control of NAPRT, NT5C, QPRT; NMNAT3 [PMID 12574164, 16118205, 17402747].
- N-ribosylnicotinamide is consumed under control of PNP [PMID 9030766, 14704851].
- nicotinic acid is consumed under control of NAPRT [PMID 4349867, 13563527, 17604275]; PNP.
- Each of L-glutamic acid, adenosine 5'-monophosphate, L-glutamine is consumed under control of NADSYN1.
- NMN zwitterion is consumed under control of NAMPT, NMNAT3, NT5C.
- Each of hydrogen peroxide, N-methyl-6-pyridone-3-carboxamide, N-methyl-4-pyridone-3-carboxamide is consumed under control of AOX1.
- alpha-D-ribose 1-phosphate is consumed under control of PNP.
- quinolinic acid is consumed under control of QPRT.
- 1-methylnicotinamide is consumed under control of AOX1, NNMT.
- ADP-D-ribose is consumed under control of CD38.
- 5-O-phosphono-alpha-D-ribofuranosyl diphosphate is consumed under control of NAMPT, NAPRT, QPRT.
- nicotinamide is consumed under control of CD38; NAMPT [PMID 8289818, 16783377]; NNMT [PMID 1711890, 8182091, 8575745, 17641676, 24717514]; PNP [PMID 9030766, 14704851].
- deamido-NAD(+) is consumed under control of ENPP1, NUDT12; NADSYN1 [PMID 12547821]; NMNAT3 [PMID 12574164, 14516279].
- D-ribosylnicotinic acid is consumed under control of NMRK1, NT5C, PNP.
- diphosphoric acid is consumed under control of NMNAT3.
- H2O is used to produce ADP-D-ribose, ADP-D-ribose 2'-phosphate, NMN zwitterion, adenosine 5'-monophosphate, nicotinamide.
- S-Adenosyl-L-methionine is used to produce 1-methylnicotinamide, S-adenosyl-L-homocysteine.
- NAD is used to produce ADP, ADP-D-ribose, ATP, NADH, NADP, NMN zwitterion, adenosine 5'-monophosphate, nicotinamide.
- NADP is used to produce ADP-D-ribose 2'-phosphate, ATP, NAD, NADPH, nicotinamide.
- ATP is used to produce ADP, NADP.
- nicotinic acid D-ribonucleotide is used to produce 5-O-phosphono-alpha-D-ribofuranosyl diphosphate, ATP, D-ribosylnicotinic acid, nicotinic acid, quinolinic acid; deamido-NAD(+) [PMID 11248244, 11788603, 12359228, 12574164, 14516279, 16118205 and 1 more].
- N-ribosylnicotinamide is used to produce alpha-D-ribose 1-phosphate; nicotinamide [PMID 9030766, 14704851].
- nicotinic acid is used to produce nicotinic acid D-ribonucleotide [PMID 4349867, 13563527, 17604275]; D-ribosylnicotinic acid.
- L-glutamic acid is used to produce ATP, L-glutamine, deamido-NAD(+).
- adenosine 5'-monophosphate is used to produce ATP, L-glutamine; deamido-NAD(+) [PMID 11579996, 11946484].
- NMN zwitterion is used to produce 5-O-phosphono-alpha-D-ribofuranosyl diphosphate, N-ribosylnicotinamide, NAD, diphosphoric acid, nicotinamide.
- Each of hydrogen peroxide, N-methyl-6-pyridone-3-carboxamide, N-methyl-4-pyridone-3-carboxamide is used to produce 1-methylnicotinamide.
- alpha-D-ribose 1-phosphate is used to produce D-ribosylnicotinic acid, N-ribosylnicotinamide.
- NADPH is used to produce NADH, NADP.
- quinolinic acid is used to produce nicotinic acid D-ribonucleotide.
- S-adenosyl-L-homocysteine is used to produce S-Adenosyl-L-methionine, nicotinamide.
- ADP is used to produce ATP.
- 1-methylnicotinamide is used to produce N-methyl-4-pyridone-3-carboxamide, N-methyl-6-pyridone-3-carboxamide, S-Adenosyl-L-methionine, hydrogen peroxide, nicotinamide.
- NADH is used to produce NAD, NADPH.
- ADP-D-ribose is used to produce H2O, NAD.
- 5-O-phosphono-alpha-D-ribofuranosyl diphosphate is used to produce NMN zwitterion, nicotinic acid D-ribonucleotide.
- nicotinamide is used to produce H2O, NAD, NMN zwitterion; N-ribosylnicotinamide [PMID 9030766, 14704851]; S-adenosyl-L-homocysteine [PMID 8182091]; 1-methylnicotinamide [PMID 1711890, 8182091, 8575745, 17641676, 24717514].
- L-glutamine is used to produce L-glutamic acid; adenosine 5'-monophosphate [PMID 911815, 1874447, 1998498, 2176490, 2564390, 2785919 and 25 more].
- deamido-NAD(+) is used to produce ATP, L-glutamic acid, nicotinic acid D-ribonucleotide; adenosine 5'-monophosphate [PMID 11579996, 11946484].
- D-ribosylnicotinic acid is used to produce alpha-D-ribose 1-phosphate, nicotinic acid, nicotinic acid D-ribonucleotide.
- diphosphoric acid is used to produce ATP, NMN zwitterion.
- AOX1 controls production of hydrogen peroxide [PMID 43154, 6380540, 11050152, 11306106, 14709625, 22279051]; 1-methylnicotinamide, N-methyl-4-pyridone-3-carboxamide, N-methyl-6-pyridone-3-carboxamide.
- CD38 controls production of ADP-D-ribose, ADP-D-ribose 2'-phosphate, H2O, NAD; nicotinamide [PMID 8253715, 8394137, 8527488, 10331643, 11866528, 16690024 and 1 more].
- ENPP1 controls production of NMN zwitterion, nicotinic acid D-ribonucleotide; adenosine 5'-monophosphate [PMID 1315502].
- Each of NADK, NNT controls production of ADP, ATP, NAD, NADH, NADP, NADPH.
- NADSYN1 controls production of L-glutamic acid, L-glutamine, adenosine 5'-monophosphate, deamido-NAD(+).
- NAMPT controls production of 5-O-phosphono-alpha-D-ribofuranosyl diphosphate, NMN zwitterion, nicotinamide.
- NAPRT controls production of nicotinic acid D-ribonucleotide [PMID 4349867, 13563527, 17604275]; 5-O-phosphono-alpha-D-ribofuranosyl diphosphate, nicotinic acid.
- NMNAT3 controls production of NAD, NMN zwitterion, nicotinic acid D-ribonucleotide; deamido-NAD(+) [PMID 12574164, 14516279, 16118205, 17402747]; diphosphoric acid [PMID 17402747].
- NMRK1 controls production of nicotinic acid D-ribonucleotide [PMID 10613898, 17914902, 19531469, 21504897].
- NNMT controls production of S-Adenosyl-L-methionine, nicotinamide; S-adenosyl-L-homocysteine [PMID 8182091]; 1-methylnicotinamide [PMID 1711890, 8182091, 8575745, 17641676, 24717514].
- NT5C controls production of D-ribosylnicotinic acid, N-ribosylnicotinamide, nicotinic acid D-ribonucleotide.
- NUDT12 controls production of NMN zwitterion, adenosine 5'-monophosphate, nicotinic acid D-ribonucleotide.
- PNP controls production of N-ribosylnicotinamide, nicotinamide [PMID 9030766, 14704851]; D-ribosylnicotinic acid, alpha-D-ribose 1-phosphate, nicotinic acid.
- QPRT controls production of nicotinic acid D-ribonucleotide [PMID 9473669]; 5-O-phosphono-alpha-D-ribofuranosyl diphosphate, quinolinic acid.
- H2O reacts with NAD, NADP.
- Each of S-Adenosyl-L-methionine, alpha-D-ribose 1-phosphate, ADP-D-ribose, 5-O-phosphono-alpha-D-ribofuranosyl diphosphate reacts with nicotinamide.
- NAD reacts with ATP, NADPH, diphosphoric acid.
- NADP reacts with ADP, NADH.
- nicotinic acid D-ribonucleotide reacts with ADP, carbon dioxide, diphosphoric acid, phosphoric acid.
- N-ribosylnicotinamide reacts with phosphoric acid.
- nicotinic acid reacts with 5-O-phosphono-alpha-D-ribofuranosyl diphosphate, alpha-D-ribose 1-phosphate.
- L-glutamic acid reacts with adenosine 5'-monophosphate, diphosphoric acid.
- Each of adenosine 5'-monophosphate, NMN zwitterion, deamido-NAD(+) reacts with diphosphoric acid.
- hydrogen peroxide reacts with N-methyl-4-pyridone-3-carboxamide, N-methyl-6-pyridone-3-carboxamide.
- quinolinic acid reacts with 5-O-phosphono-alpha-D-ribofuranosyl diphosphate.
- S-adenosyl-L-homocysteine reacts with 1-methylnicotinamide.
- L-glutamine reacts with deamido-NAD(+).
- phosphoric acid reacts with D-ribosylnicotinic acid.